Reaction: diphosphate (MNXM11) + 5-Prime-Adenylylated-Polynucleotide (MNXM488488) = ATP (MNXM3) + 5-Phosphopolynucleotides (MNXM488486)
Not balanced or not checked.
Compounds:
- diphosphate (MNXM11; chebi:33019), HO7P2, charge -3, SMILES [H]OP(=O)([O-])OP(=O)([O-])[O-]
- 5-Prime-Adenylylated-Polynucleotide (MNXM488488; seedM:cpd22162)
- ATP (MNXM3; chebi:30616), C10H12N5O13P3, charge -4, SMILES NC1=NC=NC2=C1N=CN2[C@@H]1O[C@H](COP(=O)([O-])OP(=O)([O-])OP(=O)([O-])[O-])[C@@H](O)[C@H]1O
- 5-Phosphopolynucleotides (MNXM488486; seedM:cpd22161), C5H6O9P2*3, charge -3, SMILES [*]OP(=O)([O-])O[C@H]1[C@@H]([*])[C@H]([*])O[C@@H]1COP(=O)([O-])[O-]

The same reaction in each source database:
- ModelSEED: ATP + 5-Phosphopolynucleotides = PPi + 5-Prime-Adenylylated-Polynucleotide

Names: RXN0-6556.c

Source identifiers: ModelSEED rxn26433
MetaNetX MNXR177745
